Choline catabolism

Organism: Homo sapiens
Source: Reactome R-HSA-6798163; GO: choline catabolic process (GO:0042426)

Choline is an essential water-soluble nutrient in humans, serving as a precursor of phospholipids and the neurotransmitter acetylcholine. It is often associated with B vitamins based on its chemical structure but it isn't an official B vitamin. Its oxidation to betaine provides a link to folate-dependent, one-carbon metabolism where betaine is a methyl donor in the methionine cycle. Betaine is further metabolised to dimethylglycine which is cleared by the kidney (Ueland 2011, Hollenbeck 2012).
References, PMID: 20446114, 22483274

Part of: Amino acid and derivative metabolism

Steps in order:

(1) choline(out) + n H(+)(in) = choline(in) + n H(+)(out)
Cho [cytosol] + 2 H+ [mitochondrial matrix] → Cho [mitochondrial matrix] + 2 H+ [cytosol]
Catalyst: SLC44A1,2 [mitochondrial outer membrane], choline transmembrane transporter activity
The choline (Cho) transporter-like proteins 1 and 2 (SLC44A1, SLC44A2) are important mediators of choline transport across both the plasma membrane and the mitochondrial membrane. Mitochondrial uptake of Cho is an essential step in its oxidation to betaine, which occurs in the mitochondrial matrix (Michel & Bakovic 2009; Yabuki et al. 2009).
Where:
  Cho = choline
  SLC44A1,2 = any of SLC44A1, SLC44A2
References, PMID: 19357133, 19236841
Follows, from another pathway: CTL1-5 can mediate the uptake of choline (in SLC-mediated bile acid transport)
Leads to: step 2

(2) CHDH oxidises Cho to BETALD
hydrogen acceptor + Cho → hydrogen donor + BETALD
Location: mitochondrial matrix
Catalyst: CHDH [mitochondrial inner membrane], choline dehydrogenase activity (EC 1.1.99.1)
Mitochondrial choline dehydrogenase (CHDH), located on the inner mitochondrial membrane, catalyses the oxidation of choline (Cho) to betaine aldehyde (BETALD). Human CHDH activity is inferred from rat Chdh (Huang & Lin 2003). While CHDH is associated with FAD, and plausible electron transfer schemes from FADH2 have been hypothesized for this reaction (e.g., Packer et al. 1960), direct experimental evidence for FAD as the hydrogen acceptor in this reaction is lacking and so it is annotated here with a generic acceptor and donor.
Where:
  BETALD = betaine aldehyde
References, PMID: 14429690, 12951056
Leads to: step 3

(3) ALDH7A1 oxidises BETALD to BET
NAD + H2O + BETALD → NADH + BET + 2 H+
Location: mitochondrial matrix
Catalyst: ALDH7A1, betaine-aldehyde dehydrogenase (NAD+) activity (EC 1.2.1.8)
Alpha-aminoadipic semialdehyde dehydrogenase (ALDH7A1) is a multifunctional enzyme present in mitochondria, nucleus and the cytosol and plays an important role in protecting against hyperosmotic stress and metabolising toxic aldehydes. It is able to oxidise the osmolyte precursor betaine aldehyde (BETALD) to betaine (BET) (as well as the intermediate lysine degradation product, alpha-aminoadipic semialdehyde, not shown here) (Brocker et al. 2010). The mitochondrial isoform of ALDH7A1 is shown here.
Where:
  BET = glycine betaine
References, PMID: 20207735
Leads to: step 4

(4) BET translocates from mitochondrial matrix to cytosol
BET [mitochondrial matrix] + Na+ [mitochondrial matrix] → Na+ [cytosol] + BET [cytosol]
Catalyst: SLC22A4 [mitochondrial outer membrane], amino-acid betaine transmembrane transporter activity
SLC22A4 (Solute carrier family 22 member 4) associated with the mitochondrial membrane transports betaine (BET) plus a sodium ion from the mitochondrial matrix to the cytosol (Lamhonwah & Tein 2006, Wagner et al. 2000, Yee et al. 2020).
References, PMID: 16729965, 10966938, 33124720
Leads to: step 5

(5) Remethylation of homocysteine via betaine degradation
BET + HCYS → L-methionine + DMGLY
Location: cytosol
Catalyst: BHMT:Zn2+ tetramer, betaine-homocysteine S-methyltransferase activity (EC 2.1.1.5)
Remethylation of homocysteine (HCYS) to methionine (L-Met) can also proceed by using betaine (BET) as a methyl donor, which is oxidised to dimethylglycine (DMGLY). This reaction is also part of choline catabolism, thereby providing a link to folate-dependent, one-carbon metabolism (Li et al. 2008).
Where:
  HCYS = L-homocysteine zwitterion
  L-methionine = L-methionine zwitterion
  DMGLY = N,N-dimethylglycine zwitterion
  BHMT:Zn2+ tetramer = complex of 4 BHMT:Zn2+
  BHMT:Zn2+ = complex of BHMT, Zn2+
References, PMID: 18457970
Follows, from another pathway: AHCY:NAD+ tetramer hydrolyses AdoHcy (in Sulfur amino acid metabolism)
Leads to: step 6
Leads on, in another pathway, to: MAT1A multimers transfer Ado from ATP to L-Met (in Sulfur amino acid metabolism)

(6) DMGLY translocates from cytosol to mitochondrial matrix
DMGLY [cytosol] → DMGLY [mitochondrial matrix]
Dimethylglycine (DMGLY) is either cleared by the kidneys or is further metabolised in the mitochondrion. Cytosolic DMGLY translocates to the mitochondrial matrix possibly by simple diffusion but the mechanism is unknown (Porter et al. 1993).
References, PMID: 8443213
Leads to: step 7

(7) DMGDH:FAD oxidatively demethylates DMGLY to SARC
DMGLY + THFpolyGlu + FAD + H+ → MeTHFpolyGlu + SARC + FADH2
Location: mitochondrial matrix
Catalyst: DMGDH:FAD, dimethylglycine dehydrogenase activity (active unit: DMGDH) (EC 1.5.8.4)
Mitochondrial dimethylglycine dehydrogenase (DMGDH) mediates the oxidative demethylation of dimethylglycine (DMGLY) to form sarcosine (SARC, aka methylglycine, MeGly) (Augustin et al 2016). DMGDH covalently binds one FAD cofactor per monomer. Defects in DMGDH cause DMGDH deficiency (DMGDHD; MIM:605850), a disorder characterised by a fishy odour and muscle fatigue with increased serum creatine kinase. Biochemically, increased levels of DMGLY are detected in the serum and urine (Binzak et al. 2000, 2001).
Where:
  THFpolyGlu = (6S)-5,6,7,8-tetrahydrofolyl-poly(gamma-glutamate) macromolecule
  MeTHFpolyGlu = (6R)-5,10-methylenetetrahydrofolate poly(gamma-L-glutamate) macromolecule
  SARC = sarcosine zwitterion
  DMGDH:FAD = complex of FAD, DMGDH
References, PMID: 11231903, 10767172, 27486859
Leads to: step 8

(8) SARDH:FAD oxidatively demethylates SARC to Gly
THFpolyGlu + SARC + FAD + H+ → Gly + MeTHFpolyGlu + FADH2
Location: mitochondrial matrix
Catalyst: SARDH:FAD, sarcosine dehydrogenase activity (EC 1.5.8.3)
Mitochondrial sarcosine dehydrogenase (SARDH) oxidatively demethylates sarcosine (SARC, aka methylglycine) to glycine (Gly) (Eschenbrenner & Jorns 1999, Wittwer & Wagner 1981). SARDH requires one FAD as cofactor, which is reduced during the reaction. Defects in SARDH cause sarcosinemia (SARCOS; MIM:268900), a disorder characterised by an increased concentration of sarcosine in plasma and increased sarcosine excretion in urine. The clinical phenotypes of sarcosinemia are diverse, ranging from normal (most common) to ones associated with mental retardation, growth delay and muscular abnormalities (Bar-joseph et al. 2012).
Where:
  Gly = glycine zwitterion
  SARDH:FAD = complex of SARDH, FAD
References, PMID: 22825317, 6163778, 10444331
Leads on, in another pathway, to: PXLP-K280-SHMT2 tetramer transfers CH2OH group to Gly to form L-Ser (in Metabolism of folate and pterines)

Genes (8): ALDH7A1, BHMT, CHDH, DMGDH, SARDH, SLC22A4, SLC44A1, SLC44A2